Organism: Hydrogenovibrio crunogenus (strain DSM 25203 / XCL-2) (Thiomicrospira crunogena)

Sub-pathway: malonyl-CoA from acetyl-CoA
Step 1 of 1: Acetyl-coenzyme A carboxylase carboxyl transferase subunit alpha, gene accA (Tcr_1264), UniProt Q31G64, EC 2.1.3.15
  N(6)-carboxybiotinyl-L-lysyl-[protein] + acetyl-CoA = N(6)-biotinyl-L-lysyl-[protein] + malonyl-CoA [RHEA:54728]
  Location: Cytoplasm
  Function: Component of the acetyl coenzyme A carboxylase (ACC) complex. First, biotin carboxylase catalyzes the carboxylation of biotin on its carrier protein (BCCP) and then the CO(2) group is transferred by the carboxyltransferase to acetyl-CoA to form malonyl-CoA.
  Evidence for the pathway: by sequence model
Step 1 of 1: Acetyl-coenzyme A carboxylase carboxyl transferase subunit beta, gene accD (Tcr_0805), UniProt Q31HH2, EC 2.1.3.15
  N(6)-carboxybiotinyl-L-lysyl-[protein] + acetyl-CoA = N(6)-biotinyl-L-lysyl-[protein] + malonyl-CoA [RHEA:54728]
  Cofactors: Zn(2+)
  Location: Cytoplasm
  Function: Component of the acetyl coenzyme A carboxylase (ACC) complex. Biotin carboxylase (BC) catalyzes the carboxylation of biotin on its carrier protein (BCCP) and then the CO(2) group is transferred by the transcarboxylase to acetyl-CoA to form malonyl-CoA.
  Evidence for the pathway: by sequence model

Pathway: malonyl-CoA biosynthesis (lipid metabolism) in Hydrogenovibrio crunogenus (strain DSM 25203 / XCL-2) (Thiomicrospira crunogena).
